CTP biosynthesis via de novo pathway in Nostoc punctiforme (strain ATCC 29133 / PCC 73102)

Class: Pyrimidine metabolism

Sub-pathway: CTP from UDP
Step 2 of 2: CTP synthase, gene pyrG (Npun_F6033), UniProt B2IUT0, EC 6.3.4.2
  UTP + L-glutamine + ATP + H2O = CTP + L-glutamate + ADP + phosphate + 2 H(+) [RHEA:26426]
  L-glutamine + H2O = L-glutamate + NH4(+) [RHEA:15889]
  UTP + NH4(+) + ATP = CTP + ADP + phosphate + 2 H(+) [RHEA:16597]
  Regulation: Allosterically activated by GTP, when glutamine is the substrate; GTP has no effect on the reaction when ammonia is the substrate. The allosteric effector GTP functions by stabilizing the protein conformation that binds the tetrahedral intermediate(s) formed during glutamine hydrolysis. Inhibited by the product CTP, via allosteric rather than competitive inhibition.
  Evidence for the pathway: by sequence model
